# Guanidine
KEGG compound C17349
Also called: Carbamidine

## Properties
- Formula: CH5N3
- Exact mass: 59.0483
- Mol weight: 59.07

## Reactions
- L-Arginine + 2-Oxoglutarate + Oxygen <=> L-Glutamate 5-semialdehyde + Guanidine + Succinate + CO2 (R09785, EC 1.14.20.7)
- 5-Hydroxy-L-arginine <=> Guanidine + L-Glutamate 5-semialdehyde (R10082, EC 1.14.20.7)

## Pathways
- Atrazine degradation (map00791)
- Microbial metabolism in diverse environments (map01120)

## Cross-references
- CAS: 113-00-8
- PubChem: 135626098
- PDB-CCD: GAI[PDBj]
